Condition-adapted stress and longevity gene regulation by Caenorhabditis elegans SKN-1/Nrf
Condition-adapted stress and longevity gene regulation by Caenorhabditis elegans SKN-1/Nrf. Riva P. Oliveira, et al. Aging Cell. ;8(5):524-541. PMC2776707, F7

A positive feedback interaction with ins-7 and the DAF-2 pathway is featured. SKN-1 upregulates many genes that promote detoxification and stress resistance, and also downregulates genes that decrease stress resistance, lifespan, or both. Among the SKN-1-downregulated genes are both ins-7 and pdk-1 (not shown), each of which promotes DAF-2 pathway signaling (see text). The DAF-2 pathway in turn inhibits SKN-1 ().

Candidate Caenorhabditis elegans genes, from OCR of the figure and alias matching: daf-2, skn-1, ins-7
